# Adrenoceptors
Organism: Homo sapiens
Source: HGNC, mainclass

Members (9):
- ADRA1A, ADRA1B, ADRA1D, ADRA2A, ADRA2B, ADRA2C, ADRB1, ADRB2, ADRB3